Organism: Homo sapiens
Source: Surfaceome, subclasses

Members (12):
1. SLCO1A2, SLCO1B1, SLCO1B3, SLCO1B7, SLCO1C1, SLCO2A1, SLCO2B1, SLCO3A1, SLCO4A1, SLCO4C1, SLCO5A1, SLCO6A1

Category: MFS;SLC;SLCO